Regulon: CueR regulon
Organism: Shewanella sp ANA-3
Source: RegPrecise 3
Regulator type: Transcription factor
Regulation mode: activator (repressor)
Size: 2 genes in 2 operons
Method: comparative genomics reconstruction; positions are relative to the first gene's start codon
Biological process: Copper resistance
Effector: Copper ion, (Cu+)
Regulator family: MerR
Regulator locus tag: Shewana3_2762
Regulog: CueR - Shewanellaceae

Regulated operons:
Operon cueR
  Site: AGTCTCCCATCACGGGAGAGT at -92 (score 6.5)
  cueR (Shewana3_2762): Copper-responsive transcriptional regulator, MerR family
Operon copA
  Site: ACTCTCCCGTGATGGGAGACT at -65 (score 6.5)
  copA (Shewana3_2761): Copper-translocating P-type ATPase (EC 3.6.3.4)
